Proposed mitochondrial pathway for apoptosis in HCC cells induced by compound 1
Novel Ferrocene Derivatives Induce G0/G1 Cell Cycle Arrest and Apoptosis through the Mitochondrial Pathway in Human Hepatocellular Carcinoma. Jianrong Zheng, et al. Int J Mol Sci. 2021 Mar;22(6):3097. PMC8003055, Figure 6

A proposed mitochondrial pathway for apoptosis in HCC cells induced by compound 1.

Automatic matches of the figure's words to Homo sapiens gene names (unchecked): CCND1, CDK4, BAD
